The 4 TMS YbhQ (YbhQ) Family (TC 9.B.15)
========================================

Transporter Classification Database family. Class 9: Incompletely Characterized Transport Systems; subclass 9.B: Putative transport proteins. 13 transport systems.

9.B.15.1.1  The YbhQ proteinEnteric bacteriaYbhQ of E. coli (P0AAW6)
Protein: ybhQ (P0AAW6) - Inner membrane protein YbhQ - Escherichia coli O6:H1 (strain CFT073 / ATCC 700928 / UPEC) - 4 TMS - Cell inner membrane / Multi-pass membrane protein
PMIDs: 12471157
Pfam: PF11076

9.B.15.1.2  4 TMS protein of 128 aas, YbhQ
Example: YbhQ of Candidatus Pantoea carbekii
Protein: U3U8B0 - Inner membrane protein YbhQ - Candidatus Pantoea carbekii - 4 TMS

9.B.15.2.1  Uncharacterized protein of 150 aas and 4 TMSs.
Example: UP of Mycobacterium avium
Protein: V7IYE1 - Uncharacterized protein - Mycobacterium avium 05-4293 - 4 TMS

9.B.15.2.2  Uncharacterized protein of the DUF1772 family of 148 aas and 4 TMSs.
Example: UP of Streptomyces coelicolor
Protein: Q9Z550 - Putative membrane protein - Streptomyces coelicolor (strain ATCC BAA-471 / A3(2) / M145) - 4 TMS

9.B.15.2.3  Uncharacterized protein of the DUF1772 family of 153 aas and 4 TMSs
Example: UP of Mesorhizobium sp. L103C119B0
Protein: X6JIS1 - Uncharacterized protein - Mesorhizobium sp. L103C119B0 - 4 TMS

9.B.15.2.4  Uncharacterized protein of 147 aas and 4 TMSs
Example: UP of Methylobacterium populi
Protein: B1ZET3 - Uncharacterized protein - Methylobacterium populi (strain ATCC BAA-705 / NCIMB 13946 / BJ001) - 4 TMS

9.B.15.2.5  Uncharacterized protein of 154 aas and 4 TMSs.
Example: UP of Verrucosispora maris
Protein: F4FBR5 - Uncharacterized protein - Verrucosispora maris (strain AB-18-032) - 4 TMS

9.B.15.2.6  Uncharacterized DUF1772 protein of 147 aas and 4 TMSs
Example: UP of Coccomyxa subellipsoidea
Protein: COCSUDRAFT_54408 (I0YP29) - DUF1772-domain-containing protein - Coccomyxa subellipsoidea C-169 - 4 TMS

9.B.15.2.7  Uncharacterized protein of 172 aas and 4 TMSs
Example: UP of Thermomonospora curvata
Protein: D1AA09 - Uncharacterized protein - Thermomonospora curvata (strain ATCC 19995 / DSM 43183 / JCM 3096 / NCIMB 10081) - 4 TMS

9.B.15.2.8  Uncharacterized protein of 151 aas and 4 TMSs
Example: UP of Actinoplanes sp. N902-109
Protein: R4LLN5 - Uncharacterized protein - Actinoplanes sp. N902-109 - 4 TMS

9.B.15.2.9  Uncharacterized protein of 134 aas and 4 TMSs.
Example: UP of Rhodopseudomonas palustris
Protein: Q138B7 - Integral membrane protein - Rhodopseudomonas palustris (strain BisB5) - 4 TMS

9.B.15.2.10  Uncharacterized protein of 202 aas and 4 TMSs
Example: UP of Geodermatophilus obscurus
Protein: D2S9V8 - Uncharacterized protein - Geodermatophilus obscurus (strain ATCC 25078 / DSM 43160 / JCM 3152 / G-20) - 4 TMS

9.B.15.2.11  Uncharacterized protein of 181 aas and 4 - 5 TMSs.
Example: UP of Bdellovibrio bacteriovorus
Protein: Q6MHC6 - Putative membrane protein - Bdellovibrio bacteriovorus (strain ATCC 15356 / DSM 50701 / NCIB 9529 / HD100) - 4 TMS